A drug

Properties:
Formula: C21H23NO4S
Exact mass: 385.1348
Mol weight: 385.4766

Efficacy:
Antihypertensive

Targets:
neutral endopeptidase inhibitor

Pathways of the targets:
Renin-angiotensin system (hsa04614)

This drug is Ecadotril (USAN/INN).
KEGG drug D03929

Classification:
Target-based classification of drugs > Enzymes > Hydrolases > neutral endopeptidase > Ecadotril

Cross-references:
CAS:
112573-73-6
PubChem:
LigandBox:
NIKKAJI:
